Equilibria involved in HCO4− formation from H2O2 and HCO3−/CO2 (A) and of the mechanism proposed for the stimulatory effect of HCO3−/CO2 on H2O2-mediated Prx1 hyperoxidation and inactivation is shown
The bicarbonate/carbon dioxide pair increases hydrogen peroxide-mediated hyperoxidation of human peroxiredoxin 1. Daniela R. Truzzi, et al. J Biol Chem. 2019 Sep 20;294(38):14055-14067. PMC6755790, F7

Schematic representation of the equilibria involved in HCO4− formation from H2O2 and HCO3−/CO2 (A) and of the mechanism proposed for the stimulatory effect of HCO3−/CO2 on H2O2-mediated Prx1 hyperoxidation and inactivation is shown. A, mechanism of HCO4− formation from H2O2/HOO− was from Richardson and co-workers (); the rate constants of all proposed reactions (Table S1) were used to perform the computer simulation HCO4− formation from H2O2 (0.5 mm) and HCO3−/CO2 (25 mm) displayed in Fig. S4. B, stimulatory effect of HCO3−/CO2 on H2O2-mediated Prx1 hyperoxidation is attributed to HCO4−. 2-Cys Prx is represented by its minimal functional unit, which is a homodimer, with one of the peroxidatic (CPS−) and one of the resolving Cys (CRSH) shown. HCO4− coexists in H2O2 solutions containing HCO3−/CO2 (A) and oxidizes CPSOH to CPSO2− with a second-order rate constant 2 orders of magnitude higher than that of H2O2. HCO4− should not influence the first step of the Prx1 catalytic cycle, because the reduction of H2O2 and concomitant oxidation of CPS− to CPSOH is extremely rapid. Prx1 hyperoxidation is an inactivation pathway that depends on specific Prx1 structural features that determine the lifetime of the CPSOH intermediate. Because HCO4− is considerably more reactive toward the CPSOH intermediate than H2O2, it will redirect higher levels of CPSOH from the catalytic cycle to the hyperoxidation and inactivation pathway. Our data suggested but did not prove that HCO4− oxidizes CPSO2H to CPSO3H more rapidly than H2O2 justifying the use of broken lines in the second step of the hyperoxidation pathway (see text).
